Reaction: ent-cassa-12,15-diene (MNXM1107104) + [Reduced NADPH---hemoprotein reductase] (MNXM728239) + O2 (MNXM735438) = ent-11beta-hydroxycassa-12,15-diene (MNXM5736) + [Oxidized NADPH---hemoprotein reductase] (MNXM729103) + H2O (WATER)
Not balanced or not checked.
Compounds:
- ent-cassa-12,15-diene (MNXM1107104; chebi:50060), C20H32, charge 0, SMILES C=CC1=CC[C@@H]2[C@H](CC[C@@H]3C(C)(C)CCC[C@@]23C)[C@@H]1C
- [Reduced NADPH---hemoprotein reductase] (MNXM728239; keggC:C03024)
- O2 (MNXM735438; chebi:15379), O2, charge 0, SMILES O=O
- ent-11beta-hydroxycassa-12,15-diene (MNXM5736; chebi:63662), C20H32O, charge 0, SMILES C=CC1=C[C@@H](O)[C@@H]2[C@H](CC[C@@H]3C(C)(C)CCC[C@@]23C)[C@@H]1C
- [Oxidized NADPH---hemoprotein reductase] (MNXM729103; keggC:C03161)
- H2O (WATER; mnx:WATER), H2O, charge 0, SMILES [H]O[H]

The same reaction in each source database:
- KEGG: ent-Cassa-12,15-diene + Oxygen + [Reduced NADPH---hemoprotein reductase] <=> ent-11beta-Hydroxycassa-12,15-diene + [Oxidized NADPH---hemoprotein reductase] + H2O

Names: ent-cassa-12,15-diene,[reduced NADPH---hemoprotein reductase]:oxygen 11-oxidoreductase; ent-cassa-12,15-diene 11-hydroxylase
EC numbers: 1.14.14.112 (ent-cassa-12,15-diene 11-hydroxylase)
Source identifiers: KEGG R09866
MetaNetX MNXR150668
